4-Chlorobenzaldehyde (cpd04052) in ModelSEED biochemistry

formula C7H5ClO, charge 0, mass 140.0; SMILES O=Cc1ccc(Cl)cc1; InChIKey AVPYQKSLYISFPO-UHFFFAOYSA-N

KEGG C06648

Formed in:
- 4-Chloroacetophenone => CO2 + 4-Chlorobenzaldehyde (rxn03647)
Consumed in:
- H2O + 4-Chlorobenzaldehyde => 3 H+ + 4-Chlorobenzoate (rxn03566, EC 1.2.-.-)